Caption: Activation of the NMDA subtype of glutamate receptors (NMDARs) and voltage-gated Ca++ channels leads to influx of Ca++ and activation of the ras-MEK-ERK signaling cascade in adult neurons. This leads to activation of CREB-mediated transcription via intermediary actions of RSK2 or the Mitogen Stimulated Kinase, MSK. A downstream target of these kinases, CREB, is postulated to facilitate transcription through interaction with CREB-binding protein (CBP) and acetylation of histones. Additional pathways for regulating chromatin structure in memory include metabotropic glutamate receptor (mGluR) and NMDAR activation of Protein Kinase M zeta (PKMzeta) and downstream targeting of NFkappaB signaling in the nucleus. ERK MAPK signaling can also activate this pathway as an ancillary mechanism for chromatin regulation. Targets of this pathway include the transcription factors c-rel and Elk-1, which can regulate the expression of the MAPK Phosphatase MKP-3, which represents a likely site of negative feedback control of the pathway. See text and () for additional discussion.
Paper: Epigenetic mechanisms in cognition. Jeremy J. Day, et al. Neuron. ;70(5):813-829. PMC3118503, F4
Pathway figure: Epigenetic mechanisms in cognition
